Text mining of the figure suggests these Mus musculus genes: Nq1, Nfe2l2, Sirt1, Ad

Caption: An increase in ROS production stimulated downstream pathways related to APP processing, Aβ production, Sirt1, and GRP78. This resulted in the up-regulation of the cell death related pathway and enhanced neuronal cell death, which can lead to the development of AD.
Paper: The Possible Mechanism of Advanced Glycation End Products (AGEs) for Alzheimer’s Disease. Shun-Yao Ko, et al. PLoS One. 2015;10(11):e0143345. PMC4654523, F8
Pathway figure: The Possible Mechanism of Advanced Glycation End Products (AGEs) for Alzheimer’s Disease
